Regulon: HexR regulon
Organism: Acidovorax sp. JS42
Source: RegPrecise 3
Regulator type: Transcription factor
Regulation mode: repressor (activator)
Size: 3 genes in 2 operons
Method: comparative genomics reconstruction; positions are relative to the first gene's start codon
Biological process: Central carbohydrate metabolism
Effector: 2-keto-3-deoxy-6-phosphogluconate
Regulator family: RpiR
Regulator locus tag: Ajs_0694
Regulog: HexR - Comamonadaceae

Regulated operons:
- zwf-hexR. Site: ATGAAACTCGATAACAT at -93 (score 5.3). Genes: zwf (Ajs_0695): Glucose-6-phosphate 1-dehydrogenase (EC 1.1.1.49); hexR (Ajs_0694): Central carbohydrate metabolism transcription regulator HexR, RpiR family.
- pykA. Site: TCGAAACTCGATTACAT at -38 (score 5.4). Genes: pykA (Ajs_3956): Pyruvate kinase (EC 2.7.1.40).
